# (GlcNAc)6 (LFuc)1 (Man)3 (Asn)1
KEGG glycan G10832

Properties
- Mass: 1851.7 (Asn)
- Composition: (GlcNAc)6 (LFuc)1 (Man)3 (Asn)1
